L-isoleucine biosynthesis in Pyrobaculum islandicum (strain DSM 4184 / JCM 9189 / GEO3)

Class: Amino-acid biosynthesis

Sub-pathway: L-isoleucine from 2-oxobutanoate
Step 2 of 4: Ketol-acid reductoisomerase (NADP(+)), gene ilvC (Pisl_0552), UniProt A1RRZ8, EC 1.1.1.86
  (2R)-2,3-dihydroxy-3-methylbutanoate + NADP(+) = (2S)-2-acetolactate + NADPH + H(+) [RHEA:22068]
  (2R,3R)-2,3-dihydroxy-3-methylpentanoate + NADP(+) = (S)-2-ethyl-2-hydroxy-3-oxobutanoate + NADPH + H(+) [RHEA:13493]
  Cofactors: Mg(2+)
  Evidence for the pathway: by sequence model
Step 3 of 4: Dihydroxy-acid dehydratase, gene ilvD (Pisl_0740), UniProt A1RSI5, EC 4.2.1.9
  (2R)-2,3-dihydroxy-3-methylbutanoate => 3-methyl-2-oxobutanoate + H2O [RHEA:24809]
  (2R,3R)-2,3-dihydroxy-3-methylpentanoate => (S)-3-methyl-2-oxopentanoate + H2O [RHEA:27694]
  Cofactors: [2Fe-2S] cluster, Mg(2+)
  Function: Functions in the biosynthesis of branched-chain amino acids. Catalyzes the dehydration of (2R,3R)-2,3-dihydroxy-3-methylpentanoate (2,3-dihydroxy-3-methylvalerate) into 2-oxo-3-methylpentanoate (2-oxo-3-methylvalerate) and of (2R)-2,3-dihydroxy-3-methylbutanoate (2,3-dihydroxyisovalerate) into 2-oxo-3-methylbutanoate (2-oxoisovalerate), the penultimate precursor to L-isoleucine and L-valine, respectively.
  Evidence for the pathway: by sequence model
